Caption: Computational study: (a) Reaction pathway; (b) S vs N selectivity. Energies at the SMD(THF)-ωB97X-D/6-311++g(d,p)//SMD(THF)-B3LYP-BJD3/6-31g(d) level of theory.
Paper: Harnessing Sulfinyl Nitrenes: A Unified One-Pot Synthesis of Sulfoximines and Sulfonimidamides. Thomas Q. Davies, et al. J Am Chem Soc. 2020 Sep 9;142(36):15445-15453. PMC7498162, F2
Pathway figure: Computational study: (a) Reaction pathway; (b) S vs N selectivity
